Znhit1 (MGI:MGI:1917353)
GO-CAM causal activity model. Organism: Mus musculus.

Annotated activities:
- Znhit1 has chromatin binding [direct assay: PMID 19501046]
- Znhit1 has histone deacetylase binding; input Hdac1 [physical interaction: PMID 19501046]
- Znhit1 acts causally upstream of or within negative regulation of transcription by RNA polymerase II (input Cdk6) [direct assay: PMID 19501046]
- Znhit1 acts causally upstream of or within regulation of T cell proliferation [direct assay: PMID 19501046]
- Znhit1 acts causally upstream of or within negative regulation of G0 to G1 transition [direct assay: PMID 19501046]
Other statements:
- Znhit1 (located in nucleus) [direct assay: PMID 19501046]